#; oppABCDF

Organism: Bacillus subtilis 168
Source: DBTBS 4.1

Genes; Synonyms; Direction; Genome position; function, COG ID and conserved groups, where given
oppA; spo0KA; +; 1219849..1221486; COG4166E; oppA-BAC-1 oppA-BAC-2 oppA-LAB x0571-BAC x0772-BAC x0799-BAC x1530-STA
oppB; spo0KB; +; 1221594..1222529; COG0601EP; oppB-BAC oppB-STA stu1441-STR x0140-BAC x0484-BAC x1218-BAC x1303-BAC
oppC; spo0KC; +; 1222533..1223450; COG1173EP; x0178-BAC x0494-BAC x1458-BAC
oppD; spo0KD; +; 1223455..1224531; COG0444EP; appD-BAC-1 appD-STA
oppF; spo0KE; +; 1224533..1225450; COG1123R
Operon evidence: Northern blotting (6.0 kb transcript)
Reference: Perego M, et al. (1991), Yoshida K, et al. (2003)
Comments: The secondary structure of the RNA corresponding to the oppA-oppB intergenic region may enhance the stability of the mRNA molecule (Perego), or function as a readthrough terminator (1.8 kb oppA transcript found by Yoshida).
Binding factor
Regulation; Location; Absolute position; Binding seq.(cis-element); Experimental evidence
Hpr; Negative; ND; ND; ND
Koide A, et al. (1999): DB OV
TnrA; Positive; ND; 1219618..1219634; TGGAAGAAAAACTAACG
Yoshida K, et al. (2003): AR HM GS
Terminator sequence; Absolute position; Position from stop codon; Free energy [kcal/mol]
Downstream of
ATCAATCCTTCAAGAGATTTCTCTTGAAGGATTTTTTTGCGTCTTC >>>>>>>>>>> <<<<<<<<<<<
oppF
